IDN 5109
Homo sapiens, Comparative Toxicogenomics Database, MeSH C404743

IDN 5109 results in decreased expression of:
- BCL2, BCL2L1 (PMID 16391850)

IDN 5109 results in decreased secretion of protein:
- CXCL8, VEGFA (PMID 16391850)

IDN 5109 results in increased expression of:
- BAX (PMID 16391850)

IDN 5109 results in increased activity of protein:
- CASP3 (PMID 16391850)
